PHAX (Homo sapiens): relations recorded in Comparative Toxicogenomics Database
Gene-to-gene relations here were derived automatically, often by joining two papers through a shared chemical. They need not mean that one gene acts on the other.

PHAX has its expression controlled by FGF2 [PMID 37664457].
PHAX has its state changed by AQP7 [PMID 11972053, 32406909]; AQP9 [PMID 11972053, 19341753, 32406909]; AS3MT [PMID 28537708, 32406909]; CTSL [PMID 23968587, 32406909]; GSTO1 [PMID 16930657, 32406909]; OGA; PNP [PMID 12928150, 19248796, 32406909]; SLCO1B1 [PMID 16479312, 32406909].
PHAX is affected by FR900359 [PMID 37730182]; aflatoxin B1 [PMID 21641981]; all-trans-retinoic acid [PMID 23724009, 33167477]; arsenite(3-) [PMID 32406909]; atrazine [PMID 22378314]; benzo[a]pyrene [PMID 27901495]; copper(II) sulfate [PMID 19549813]; coumarin [PMID 35688186]; cylindrospermopsin [PMID 24921660]; deoxynivalenol [PMID 31863870]; dicrotophos [PMID 28302478]; disodium selenite [PMID 18175754]; enzyme inhibitor [PMID 23301498]; hydrogen peroxide [PMID 18951874]; ivermectin [PMID 32959892]; lead(0) [PMID 19921347]; phenobarbital [PMID 19159669]; quercetin [PMID 35688186]; thimerosal [PMID 27188386].
PHAX is in a complex with G3BP1.